Relations of Homo sapiens OR5H6 in Comparative Toxicogenomics Database, through Pathway Commons

OR5H6 is affected by aflatoxin B1 [PMID 27153756, 32234424]; benzo[a]pyrene [PMID 22316170, 27901495, 32234424]; bisphenol A [PMID 31601247]; bisphenol F [PMID 31601247]; fulvestrant [PMID 31601247]; sodium arsenite [PMID 29301061]; valproic acid [PMID 29154799].